Protein: M
Species: SARSCoV2
Database: PhosphoSitePlus regulatory sites
UniProt: P0DTC5

Modified sites with a known effect (1):
- K15 ubiquitylation: ITVEELKkLLEQWNL | function: molecular association, regulation | process: exocytosis, induced | protein binding: Envelope Protein (induced) | note: enhancing the interaction of viral envelope with membrane, virus-like particle (VLP) release | PMID 35100873
